Relations of Homo sapiens ANKRD28 in PhosphoSitePlus, through Pathway Commons

ANKRD28 has its phosphorylation controlled by CAMK2D [PMID 16564677, 17023142, 18669648, 19369195, 21712546, 21983960 and 12 more]; GSK3A [PMID 16564677, 17023142].